REPS2 (Homo sapiens): relations recorded in Comparative Toxicogenomics Database
Pathway Commons computed the links between genes from records about chemicals. Many just mean that two genes share a chemical or a treatment in the cited papers.

REPS2 has its expression controlled by NOG [PMID 27188386].
REPS2 has its state changed by AQP7 [PMID 11972053, 32406909]; AQP9 [PMID 11972053, 19341753, 32406909]; AS3MT [PMID 28537708, 32406909]; CTSL [PMID 23968587, 32406909]; GSTO1 [PMID 16930657, 32406909]; PNP [PMID 12928150, 19248796, 32406909]; SLCO1B1 [PMID 16479312, 32406909].
REPS2 is affected by 17alpha-ethynylestradiol [PMID 26865667]; 17beta-estradiol [PMID 22217510]; 17beta-hydroxy-5alpha-androstan-3-one [PMID 29581250]; 2,2',5,5'-tetrachlorobiphenyl [PMID 36804509]; 2,3,7,8-tetrachlorodibenzodioxine [PMID 21802500]; 4,4'-sulfonyldiphenol [PMID 31601247]; 4-\{[(5,5,8,8-tetramethyl-5,6,7,8-tetrahydronaphthalen-2-yl)carbonyl]amino\}benzoic acid [PMID 16982809]; 8-Br-cAMP [PMID 22079614]; Aflatoxin B2 alpha [PMID 30157460]; FR900359 [PMID 37730182]; Rosiglitazone [PMID 16982809]; aflatoxin B1 [PMID 19770486, 22100608, 27153756]; amphotericin B [PMID 28534445]; aristolochic acid A [PMID 33212167]; arsenite(3-) [PMID 32406909]; benzo[a]pyrene [PMID 19770486, 20064835, 21802500, 21871943, 27901495]; bisphenol A [PMID 27685785, 33221593]; dorsomorphin [PMID 27188386]; ethyl methanesulfonate [PMID 23649840]; formaldehyde [PMID 23649840]; genistein [PMID 26865667]; mercury dibromide [PMID 27188386]; methyl methanesulfonate [PMID 23649840]; methylmercury chloride [PMID 28001369]; nickel atom [PMID 24768652, 25583101].
REPS2 is affected by nickel sulfate [PMID 22714537]; norethisterone acetate [PMID 22217510]; p-chloromercuribenzoic acid [PMID 26272509, 27188386]; phenylmercury acetate [PMID 26272509, 27188386]; silicon dioxide [PMID 25895662]; sodium arsenite [PMID 22714537, 29361514, 34032870]; sunitinib [PMID 31533062]; testosterone [PMID 33359661]; triclosan [PMID 30510588]; urethane [PMID 28818685]; valproic acid [PMID 28001369, 29154799]; zoledronic acid [PMID 24714768].
REPS2 is in a complex with G3BP1.